Organism: Homo sapiens
Assembly: Heteroheptamer

Components:
1. GP1BA (Platelet glycoprotein Ib alpha chain, UniProt P07359), 2 copies
2. GP1BB (Platelet glycoprotein Ib beta chain, UniProt P13224), 2 copies
3. GP9 (Platelet glycoprotein IX, UniProt P14770), 2 copies
4. GP5 (Platelet glycoprotein V, UniProt P40197), 1 copy

Ligands: von Willebrand factor (P04275); Thrombospondin; Coagulation factor XII (P00748); Coagulation factor XI (P03951); Thrombin (P00734); High molecular weight kininogen (P01042); P-selectin (P16109)
Disease: Bernard-Soulier syndrome - a coagulation disorder characterized by a prolonged bleeding time, unusually large platelets, thrombocytopenia, and impaired prothrombin consumption, caused by mutations in either the GP1BB or G9 chains.
Reactome: R-HSA-114668
PDB structures: 3rez
Evidence: biological system reconstruction evidence based on inference from background scientific knowledge used in manual assertion (ECO:0005547)
References: PMID 25297919, PMID 23336709

Complex: Glycoprotein Ib-IX-V complex
Complex Portal accession: CPX-114
Also called: CD42; GPIb-V-IX complex; GPIb-IX-V complex

Serves as a receptor for many proteins involved in hemostasis and thrombosis, such as von Willebrand factor (VWF). Through its interaction with VWF immobilized at the damaged blood vessel wall, the GPIb-IX-V complex mediates the initial tethering and rolling of circulating platelets to the injury site. The rolling reduces platelet velocity and prolongs the contact time with components of the cell matrix, facilitating platelet activation and subsequent integrin-mediated firm attachment. Ligation of VWF to the complex sends an activating signal into the platelet, which helps to activate platelet integrin alphaIIb-beta3 (CPX-1799), and induces calcium mobilization, the rearrangement of the cytoskeleton, granule release and platelet aggregation.

Properties: Expressed exclusively on the platelet membrane with approximately 25,000 copies of this receptor per platelet. GP1BA is linked through membrane-proximal disulfide bonds to two GP1BB molecules. The disulfide-linked complex, also known as GP Ib, interacts noncovalently but tightly with GP IX. The resulting GP Ib-IX complex is associated more loosely to GP V with an apparent 2:1 stoichiometry, and may represent a distinct complex with specific ligands.

Gene Ontology: glycoprotein Ib-IX-V complex (GO:1990779); megakaryocyte development (GO:0035855); transmembrane signaling receptor activity (GO:0004888); release of sequestered calcium ion into cytosol (GO:0051209); positive regulation of platelet activation (GO:0010572); blood coagulation, intrinsic pathway (GO:0007597)